3-oxo-(17Z,20Z,23Z,26Z)-dotriacontatetraenoyl-CoA (cpd40416) in ModelSEED biochemistry

formula C53H84N7O18P3S, charge -4; SMILES CCCCC/C=C\C/C=C\C/C=C\C/C=C\CCCCCCCCCCCCCC(=O)CC(=O)SCCNC(=O)CCNC(=O)[C@H](O)C(C)(C)COP(=O)([O-])OP(=O)([O-])OC[C@H]1O[C@@H](n2cnc3c(N)ncnc32)[C@H](O)[C@@H]1OP(=O)([O-])[O-]; InChIKey SJGYKRZVARNDFR-CCCQGKLYSA-J

Synonyms: (17Z,20Z,23Z,26Z)-3-ketodotriacontatetraenoyl-CoA(4-); (17Z,20Z,23Z,26Z)-3-ketodotriacontatetraenoyl-coenzyme A(4-); (17Z,20Z,23Z,26Z)-3-oxodotriacontatetraenoyl-coenzyme A(4-); 3'-phosphonatoadenosine 5'-{3-[(3R)-3-hydroxy-2,2-dimethyl-4-({3-[(2-{[(17Z,20Z,23Z,26Z)-3-oxodotriaconta-17,20,23,26-tetraenoyl]sulfanyl}ethyl)amino]-3-oxopropyl}amino)-4-oxobutyl] diphosphate}; 3-keto-(17Z,20Z,23Z,26Z)-dotriacontatetraenoyl-CoA(4-); 3-oxo-(17Z,20Z,23Z,26Z)-dotriacontatetraenoyl-CoA(4-); 3-oxo-C32:4(omega-6)-CoA(4-); 3-oxo-all-cis-(omega-6)-dotriacontatetranoyl-CoA(4-)

ChEBI 74288

Formed in:
- H+ + Malonyl-CoA + (15Z,18Z,21Z,24Z)-triacontatetraenoyl-CoA <=> CoA + CO2 + 3-oxo-(17Z,20Z,23Z,26Z)-dotriacontatetraenoyl-CoA (rxn50570)
Consumed in:
- NADPH + H+ + 3-oxo-(17Z,20Z,23Z,26Z)-dotriacontatetraenoyl-CoA <=> NADP + (3R)-hydroxy-(17Z,20Z,23Z,26Z)-dotriacontatetraenoyl-CoA (rxn50974)